# (GalNAc)2 (GlcNAc)4 (LFuc)2 (Man)3 (Neu5Ac)1
KEGG glycan G03903

Properties:
  Mass: 2307.2
  Composition: (GalNAc)2 (GlcNAc)4 (LFuc)2 (Man)3 (Neu5Ac)1

Classification:
  Glycan epitopes [br08111.html]

Cross-references:
  CCSD:
  GlyTouCan: G30542PN
  JCGGDB: JCGG-STR010541
